RAP2A (RAP2A, member of RAS oncogene family)
Signalling relations curated in SPIKE. Organism: Homo sapiens.

Interacts with: ENSA (Y2H) [PMID 18624398]; MINK1 (Y2H) [PMID 18930710]; SERPINA1 (Y2H) [PMID 18624398]; RRP9 (Y2H) [PMID 18624398]; RASSF5 (IP) [PMID 16713569]; FNTA (Y2H) [PMID 17145710]; EEF1A1 (Y2H) [PMID 18624398]; TM7SF2 (Y2H) [PMID 18624398]